Organism: Homo sapiens

Complexes listed under this subunit:
1. [this subunit] x4 [PDB; PDB:5vmd]

Subunit: FBXO11